(2E,4E)-1-(3,3-dimethyloxiran-2-yl)-3-methylhex-2,4-dien-6-yl-quinolinone B (cpd46726) in ModelSEED biochemistry

formula C27H31NO6, charge 0, mass 465.545; SMILES COc1ccc([C@@]2(O)c3c(ccc(/C=C/C(C)=C/CC4OC4(C)C)c3O)NC(=O)[C@@H]2OC)cc1; InChIKey BJXAHPRMTWSZRG-MKGCGASNSA-N

Synonyms: (3R,4R)-6-[(1E,3E)-5-(3,3-dimethyloxiran-2-yl)-3-methylpenta-1,3-dien-1-yl]-4,5-dihydroxy-3-methoxy-4-(4-methoxyphenyl)-1,3-dihydroquinolin-2-one; (5E,7E)-2,6-dimethyl-2,3-epoxy-oct-5,7-dien-8-yl-quinolinone B

MetaCyc CPD-25943

Formed in:
- (4E)-1-(3,3-dimethyloxiran-2-yl)-3-hydroxy-3-methylhex-4-en-6-yl-quinolinone B <=> H2O + (2E,4E)-1-(3,3-dimethyloxiran-2-yl)-3-methylhex-2,4-dien-6-yl-quinolinone B (rxn59676)
Consumed in:
- (2E,4E)-1-(3,3-dimethyloxiran-2-yl)-3-methylhex-2,4-dien-6-yl-quinolinone B => aspoquinolone B (rxn57013)
- (2E,4E)-1-(3,3-dimethyloxiran-2-yl)-3-methylhex-2,4-dien-6-yl-quinolinone B => aspoquinolone A (rxn58368)